Beclin-1 interaction complexes Atg14L and UVRAG/Bif-1 activate the Beclin-1 complexes and induce the formation of autophagosomes in a mutually exclusive manner
Autophagy regulation in the development and treatment of breast cancer. Yuting Zhou, et al. Acta Biochim Biophys Sin (Shanghai). 2016 Jan;48(1):60-74. PMC4689162, F1

Beclin-1 interaction complexes Atg14L and UVRAG/Bif-1 activate the Beclin-1 complexes and induce the formation of autophagosomes in a mutually exclusive manner. UVRAG also potentially functions to promote autophagosome maturation and endocytic trafficking through pathways independent of its interaction with Beclin-1. VMP-1 and PINK1 are two other interacting partners and inducers of autophagy. NIF-1 is a component of the PI3K complex contributing to the interaction of Beclin-1 and Bcl-2 at the ER surface. Bcl-2/Bcl-XL has similar function in Beclin-1 binding and autophagy inhibition. JNK1 and DAPK are autophagy inducers that phosphorylate Bcl-2 and Beclin-1, respectively, to disrupt their interaction with each other. HMGB1 (high-mobility group box 1), a p53 interacting chromatin protein, induces autophagy for cell protection against damage in a similar fashion. TRAF6 and USP13 are reported to play a role in Beclin-1 ubiquitination. Survivin is a Beclin-1-binding anti-apoptotic protein to regulate TRAIL-induced apoptosis. Rubicon binds Beclin-1 to inhibit autophagosome formation and maturation. Dissociation of upstream activators TAB1/2 in TAK1-IKK pathway is thought to be necessary for autophagy induction. GAPR-1 binds Beclin-1 to inhibit autophagy; however, the mechanism is not entirely clear.

Possible Homo sapiens genes, matched automatically to the figure's text: TAB2, TAB1, HMGB1, AMBRA1, VMP1, UVRAG, TRAF6, USP13
